SH3GL3 (Homo sapiens): relations recorded in Comparative Toxicogenomics Database
This database curates links between chemicals and genes. Its gene-to-gene pairs are inferred by rule, often only because both genes are linked to the same chemical, so the cited papers may not show a direct effect.

SH3GL3 has its expression controlled by NOG [PMID 27188386]; TGFB1 [PMID 30165855].
SH3GL3 has its state changed by AQP7 [PMID 11972053, 32406909]; AQP9 [PMID 11972053, 19341753, 32406909]; AS3MT [PMID 28537708, 32406909]; CTSL [PMID 23968587, 32406909]; GSTO1 [PMID 16930657, 32406909]; PNP [PMID 12928150, 19248796, 32406909]; SLCO1B1 [PMID 16479312, 32406909].
SH3GL3 is affected by 17beta-estradiol [PMID 30165855]; Arsenic [PMID 32525701]; aristolochic acid A [PMID 33212167]; arsenite(3-) [PMID 32406909]; benzo[a]pyrene [PMID 27901495]; bisphenol A [PMID 31601247]; butanal [PMID 26079696]; cadmium atom [PMID 24376830]; calcitriol [PMID 16002434]; dorsomorphin [PMID 27188386]; entinostat [PMID 27188386]; formaldehyde [PMID 23649840]; lead(0) [PMID 28903495]; sunitinib [PMID 31533062]; temozolomide [PMID 31758290]; trichostatin A [PMID 24935251]; valproic acid [PMID 23179753, 25979313, 26272509, 27188386, 29154799].
SH3GL3 is in a complex with G3BP1.